MNXR204515: reaction in the MetaNetX namespace

Reaction: Adenosyl cobyrinate diamide (MNXM1560919) + 5 H(+) (MNXM1) + triphosphate (MNXM332) = Cob(I)yrinate a,c diamide (MNXM1582157) + ATP (MNXM3)
Mass and charge balanced.

The same reaction in each source database:
- VMH CYRDAAT: h + ATP + Cob(I)yrinate a,c diamide => Adenosyl cobyrinate diamide + triphosphate(5-)
